FBPA clustering on gene expression in the bystander response
Time-series clustering of gene expression in irradiated and bystander fibroblasts: an application of FBPA clustering. Shanaz A Ghandhi, et al. BMC Genomics. 2011;12:2-2. PMC3022823, F9

Pathway analysis of FBPA clustering on gene expression in the bystander response. FBPA clusters 2, 3 and 4 are shown here as networks generated by mapping genes using Agilent IDs and using the "grow" tool in IPA to identify potential transcriptional regulators upstream of genes in that cluster. Arrows indicate the direction of activity of a protein (empty node) interacting with the gene or gene product that is differentially regulated (colored node). Nodes are colored by log2 gene expression ratios in irradiated cells at 4 hours. On the scale bar, red indicates up-regulation and green, down-regulation of mRNA compared to sham-irradiated controls. Highlighted nodes indicate known transcriptional regulators involved in the radiation gene response in IMR-90 fibroblasts (violet outline) and potential new regulators of transcription (orange outline) suggested by the IPA analyses.

Text mining of the figure suggests these Homo sapiens genes: NFKBIZ, C3, CEBPA, JUN, RELB, MYC, GDF15, CEBPE, GADD45G, TP63, G6PD, NFE2L2, SP1, TNFRSF10C, IL11, CDKN1A, NCOR1, MEOX2, RELA, E2F1, CREBBP, KLF2, FOXL2, IRF3, CHIC1, IL12A, KAT2B, ZFP36, HOXB7, MT1E, CEBPB, PTGS2, VAV1, CEBPD, EP300
